dihydroconiferyl aldehyde (cpd22989) in ModelSEED biochemistry

formula C10H12O3, charge 0, mass 180.0; SMILES COc1cc(CCC=O)ccc1O; InChIKey KIEATOGEYUWTSR-UHFFFAOYSA-N

MetaCyc CPD-11530

Formed in:
- NADPH + H+ + Ferulaldehyde => NADP + dihydroconiferyl aldehyde (rxn21074)
Consumed in:
- NADPH + H+ + dihydroconiferyl aldehyde <=> NADP + Dihydroconiferyl alcohol (rxn21075)